# FZD7
Type: protein
Organism: Homo sapiens
Identifier: O75084
Protein name: Frizzled-7

Targets:
1. FZD7 up-regulates the activity of RAC1 (indirect). PMID 23290138
2. FZD7 up-regulates DVL1 by binding. PMID 22179044
3. FZD7 up-regulates the activity of GNAS by binding. PMID 22944199
4. FZD7 is a component of FZD7/SDC4 (complex). PMID 23290138
5. FZD7 increases the expression of ABCB1 by post transcriptional regulation (indirect). PMID 24018051